Text mining of the figure suggests these Homo sapiens genes: BAD, BAX, NLRP3

Caption: MgH2 protects against APAP-AKI by inhibiting TXNIP/NLRP3/NF-κB pathway. APAP overdose leads to elevated NAPQI level and GSH depletion, resulting in enhanced renal ROS production. ROS can lead to mitochondrial dysfunction and activate TXNIP/NLRP3/NF-κB signaling pathway, resulting in apoptosis and inflammation. Besides, TXNIP can further aggravate accumulation of ROS and oxidative stress. MgH2 may alleviate APAP-AKI through improving oxidative stress, inflammation and fibrosis via suppressing TXNIP/NLRP3/NF-κB pathway
Paper: Magnesium hydride protects against acetaminophen-induced acute kidney injury by inhibiting TXNIP/NLRP3/nf-κb pathway. Yachen Si, et al. Ren Fail. 2024 Mar 17;46(1). PMC10946266, F6
Pathway figure: MgH2 protects against APAP-AKI by inhibiting TXNIP/NLRP3/NFKB pathway
